Curated chemical-gene interactions, Comparative Toxicogenomics Database
Organism: Homo sapiens

The compound results in decreased activity of protein:
- F10 (PMID 8180327)

Compound: reviparin (MeSH C094240)
